MNXR167995: reaction in the MetaNetX namespace

Reaction: 1-O-decyl-2-acetyl-sn-glycero-3-phosphocholine + H2O = 1-O-decyl-sn-glycero-3-phosphocholine + H(+) + acetate
Mass and charge balanced.
Compounds:
- 1-O-decyl-2-acetyl-sn-glycero-3-phosphocholine (MNXM146829; chebi:78108), C20H42NO7P, charge 0, SMILES CCCCCCCCCCOC[C@H](COP(=O)([O-])OCC[N+](C)(C)C)OC(C)=O
- H2O (WATER; mnx:WATER), H2O, charge 0, SMILES [H]O[H]
- 1-O-decyl-sn-glycero-3-phosphocholine (MNXM146830; chebi:78109), C18H40NO6P, charge 0, SMILES CCCCCCCCCCOC[C@@H](O)COP(=O)([O-])OCC[N+](C)(C)C
- H(+) (MNXM1; mnx:PROTON), H, charge 1, SMILES [H+]
- acetate (MNXM26; chebi:30089), C2H3O2, charge -1, SMILES CC(=O)[O-]

The same reaction in each source database:
- Rhea 41376: 1-O-decyl-2-acetyl-sn-glycero-3-phosphocholine + H2O = 1-O-decyl-sn-glycero-3-phosphocholine + acetate + H(+)
